MNXR198975: reaction in the MetaNetX namespace

Reaction: H(+) (MNXM1) + psoralen (MNXM4091) + O2 (MNXM735438) + NADPH (MNXM738702) = xanthotoxol (MNXM4883) + NADP(+) (MNXM5) + H2O (WATER)
Mass and charge balanced.
Compounds:
- H(+) (MNXM1; mnx:PROTON), H, charge 1, SMILES [H+]
- psoralen (MNXM4091; chebi:27616), C11H6O3, charge 0, SMILES O=C1C=CC2=CC3=C(C=C2O1)OC=C3
- O2 (MNXM735438; chebi:15379), O2, charge 0, SMILES O=O
- NADPH (MNXM738702; chebi:57783), C21H26N7O17P3, charge -4, SMILES NC(=O)C1=CN([C@@H]2O[C@H](COP(=O)([O-])OP(=O)([O-])OC[C@H]3O[C@@H](N4C=NC5=C4N=CN=C5N)[C@H](OP(=O)([O-])[O-])[C@@H]3O)[C@@H](O)[C@H]2O)C=CC1
- xanthotoxol (MNXM4883; chebi:15709), C11H6O4, charge 0, SMILES O=C1C=CC2=C(O1)C(O)=C1OC=CC1=C2
- NADP(+) (MNXM5; chebi:58349), C21H25N7O17P3, charge -3, SMILES NC(=O)C1=CC=C[N+]([C@@H]2O[C@H](COP(=O)([O-])OP(=O)([O-])OC[C@H]3O[C@@H](N4C=NC5=C4N=CN=C5N)[C@H](OP(=O)([O-])[O-])[C@@H]3O)[C@@H](O)[C@H]2O)=C1
- H2O (WATER; mnx:WATER), H2O, charge 0, SMILES [H]O[H]
EC numbers: 1.14.14.-

The same reaction in each source database:
- KEGG R08999: Psoralen + NADPH + Oxygen + H+ <=> Xanthotoxol + NADP+ + H2O
